Diagram illustrating cellular changes during ischemia and reperfusion
Mechanism of xanthine oxidase in flap ischemia-reperfusion injury and advances in targeted therapy: a mini review. Weidong Jia, et al. Front Physiol. 2025 Nov 24;16(NA). PMC12682682, F1

Diagram illustrating cellular changes during ischemia and reperfusion. In ischemia, ion-exchange channel failure, anaerobic metabolism, reduced ATP, cell swelling, and pH drop occur. In reperfusion, calcium overload, mitochondrial swelling, and reactive oxygen species formation from pathways for the XOR system, NADPH oxidase system, and mitochondrial respiratory chain lead to lower antioxidants. The subsequent transformation of superoxide anion. ROS activate inflammation, and apoptosis, with markers expression like NLRP3 inflammasome, NF-κB, p38/JNK MAPK pathways, and proteins such as Bcl-2, Bax, and Bak

Automatic matches of the figure's words to Homo sapiens gene names (unchecked): AIMP2, ATP8A2, BRD2, XDH, DECR1, NLRP3, MAPK1, MAPK3, MAPK11, MAPK12, MAPK13, MAPK14, MAPK8, MAPK9, MAPK10, CRK, GRAP2, AHSA1, POLDIP2, IL6, TNF, IL1B, BCL2, BAK1, BAX
